all-trans-Hexaprenyl diphosphate
KEGG compound C01230

## Properties
- Formula: C30H52O7P2
- Exact mass: 586.3188
- Mol weight: 586.68

## Reactions
- all-trans-Hexaprenyl diphosphate + Isopentenyl diphosphate <=> all-trans-Heptaprenyl diphosphate + Diphosphate (R05612, EC 2.5.1.-)
- all-trans-Pentaprenyl diphosphate + Isopentenyl diphosphate <=> all-trans-Hexaprenyl diphosphate + Diphosphate (R05613, EC 2.5.1.-)
- all-trans-Hexaprenyl diphosphate + 4-Hydroxybenzoate <=> 3-Hexaprenyl-4-hydroxybenzoate + Diphosphate (R05616, EC 2.5.1.39)
- trans,trans-Farnesyl diphosphate + 3 Isopentenyl diphosphate <=> all-trans-Hexaprenyl diphosphate + 3 Diphosphate (R09245, EC 2.5.1.83)
- Geranylgeranyl diphosphate + 2 Isopentenyl diphosphate <=> all-trans-Hexaprenyl diphosphate + 2 Diphosphate (R09246, EC 2.5.1.82)
- all-trans-Hexaprenyl diphosphate <=> beta-Hexaprene + Diphosphate (R11854, EC 4.2.3.188)
- all-trans-Hexaprenyl diphosphate + H2O <=> Colleterpenol + Diphosphate (R13228, EC 4.2.3.213)
- all-trans-Hexaprenyl diphosphate <=> Talaropentaene + Diphosphate (R13292, EC 4.2.3.220)
- all-trans-Hexaprenyl diphosphate <=> Macrophomene + Diphosphate (R13293, EC 4.2.3.221)
- Dimethylallyl diphosphate + 5 Isopentenyl diphosphate <=> all-trans-Hexaprenyl diphosphate + 5 Diphosphate (R13302, EC 2.5.1.158)

## Pathways
- Terpenoid backbone biosynthesis (map00900)
- Biosynthesis of secondary metabolites (map01110)

## Classification
- Lipids > PR  Prenol lipids > PR03 Polyprenols > PR0303 Bactoprenol diphosphates
- Phytochemical compounds > Terpenoids > Others > Polyterpenoids

## Cross-references
- PubChem: 4452
- ChEBI: 17528
- LIPIDMAPS: LMPR03030005
